Npas2 (MGI:MGI:109232)
GO-CAM causal activity model. Organism: Mus musculus.

Annotated activities:
- Npas2 has DNA binding [GO_REF:0000008]
- Npas2 acts causally upstream of or within circadian sleep/wake cycle [PMID 12843397]
- Npas2 acts causally upstream of or within locomotor rhythm [PMID 12843397]
- Npas2 acts causally upstream of or within positive regulation of transcription by RNA polymerase II [GO_REF:0000008]
Other statements:
- Npas2 (part of transcription regulator complex) [GO_REF:0000008]